YME1 (SGD:S000006228)
Organism: Saccharomyces cerevisiae S288C
Type: Gene Ontology causal activity model

Annotated activities:
- YME1 has ATP-dependent peptidase activity; part of membrane protein proteolysis (part of mitochondrial protein quality control (occurs in mitochondrial inner membrane)) [direct assay, genetic interaction, mutant phenotype: PMID 15772085, PMID 29138251, PMID 8688560]
- YME1 acts in protein import into mitochondrial intermembrane space [direct assay: PMID 16966379]
- YME1 acts in protein maturation [mutant phenotype: PMID 16966379]
- YME1 acts in protein folding [mutant phenotype: PMID 22993211]
- YME1 acts in protein import into mitochondrial matrix [mutant phenotype: PMID 27398316]
- YME1 has zinc ion binding [automatically integrated combinatorial: PMID 30358795]
Other statements:
- YME1 (located in mitochondrion) [high throughput direct assay: PMID 16823961]
- YME1 (part of i-AAA complex) [direct assay: PMID 16267274]